Pathway figure: Pathway of ecto-F1-ATPase-mediated holo-HDL endocytosis
Paper: The potential role of mitochondrial ATP synthase inhibitory factor 1 (IF1) in coronary heart disease: a literature review. Serban Maierean, et al. Lipids Health Dis. 2017;16:35. PMC5297070, F1

Caption: The pathway of ecto-F1-ATPase-mediated holo-HDL endocytosis. (1) ApoA-I, found on the HDL molecule, binds to the beta-subunit of the ecto-F1-ATPase of a hepatocyte; (2) This binding activates ecto-F1-ATPase, causing it to increase the production of ADP from ATP; (3) With the extracellular concentration of ADP increased, P2Y13, a G protein-coupled receptor, is activated, phosphorylating the GDP molecule found on the alpha-subunit of the G Protein. This phosphorylation activates the G protein, releasing it from its beta and gamma subunits; (4) The G Protein then activates RhoA by phosphorylation, causing the G Protein to become inactive where it will return to join its beta and gamma subunits on the inner plasma membrane. Activated RhoA will then donate a phosphate group to ROCK1, activating the protein; (5) ROCK1 then drives the cytoskeletal modifications necessary for holo-HDL endocytosis
